EC 1.1.99.20: alkan-1-ol dehydrogenase (acceptor)

Reaction catalysed:
- a primary alcohol + A = an aldehyde + AH2
Other names: polyethylene glycol dehydrogenase
Comments:
- Acts on C3-C16 linear-chain saturated primary alcohols, C4-C7 aldehydes and on non-ionic surfactants containing polyethylene glycol residues, such as Tween 40 and 60, but not on methanol and only very slowly on ethanol.
- 2,6-dichloroindophenol can act as acceptor.
Class: Oxidoreductases (EC 1.-.-.-) > Acting on the CH-OH group of donors (EC 1.1.-.-) > With other acceptors (EC 1.1.99.-)
Rhea reactions: a primary alcohol + A = an aldehyde + AH2 (RHEA:14685)
